MNXR173734: H2O:plastoquinone reductase (light-dependent)

Reaction: 4 hn + 2 Plastoquinone-1 + 2 H2O = O2 + 2 plastoquinol-1
Not balanced or not checked.
EC numbers: 1.10.3.9 (photosystem II)

The same reaction in each source database:
- ModelSEED rxn16345 (H2O:plastoquinone reductase (light-dependent); R09503; photosystem II): 2 H2O + 4 hn + 2 Plastoquinone = O2 + 2 Plastoquinol
- ModelSEED rxn34264 (photosystem II; H2O:plastoquinone reductase (light-dependent); R_PSII): 2 H2O + 4 hn + 2 Plastoquinone = O2 + 2 Plastoquinol
